Candidate Homo sapiens genes, from OCR of the figure and alias matching: PNMT

Caption: The isoprenoid biosynthetic MEP pathway as determined for E. coli beginning with PYR plus GA3P leading to the formation of MEP from DXP and through subsequent steps via the LytB enzyme to IPP and DMAPP (, , , , , , ). Fosmidomycin (white arrow) inhibits the synthesis of MEP and blocks the growth of the bacterium. Asterisks denote differences in Synechocystis strain PCC 6803 where PYR, DXP, and MEP do not serve as substrates in vitro; where IPP isomerase activity has not been observed; and where fosmidomycin does not inhibit isoprenoid biosynthesis or growth in the cyanobacterium (), and the triangle indicates where pentose phosphate cycle substrates may possibly enter downstream of MEP.
Paper: Inactivation of sll1556 in Synechocystis Strain PCC 6803 Impairs Isoprenoid Biosynthesis from Pentose Phosphate Cycle Substrates In Vitro. Kelly Poliquin, et al. J Bacteriol. 2004 Jul;186(14):4685-4693. PMC438581, FIG. 1
Pathway figure: The isoprenoid biosynthetic MEP pathway as determined for E
